Curated chemical-gene interactions, Comparative Toxicogenomics Database
Organism: Cricetulus griseus

The compound results in increased mutagenesis of gene:
- HPRT1 (PMID 23881331)

Compound: irofulven (MeSH C102714)
